Fe(III)-[cytochrome c553] (cpd41995) in ModelSEED biochemistry

Consumed in:
- Formate + 2 Fe(III)-[cytochrome c553] <=> CO2 + H+ + 2 Fe(II)-[cytochrome c553] (rxn48961)
- D-Lactate + 2 Fe(III)-[cytochrome c553] <=> Pyruvate + 2 H+ + 2 Fe(II)-[cytochrome c553] (rxn49066)